Reduced, Ability to attract spawning mates leads to Reduced, Reproductive Success
Key event relationship 674, AOP-Wiki
Upstream event: Reduced, Ability to attract spawning mates
Downstream event: Reduced, Reproductive Success

Part of:
- Cyclooxygenase inhibition leading to reproductive dysfunction via inhibition of female spawning behavior (AOP 100)
- Cyclooxygenase inhibition leading to reproductive dysfunction via inhibition of pheromone release (AOP 101)